MNXR135781: trans hexadecenoyl-[acp] reductase

Reaction: NADH + trans-Hexadec-2-enoyl-[acp] = O-(S-hexadecanoylpantetheine-4'-phosphoryl)-L-serine residue + NAD(+)
Not balanced or not checked.
Compounds:
- NADH (MNXM10; chebi:57945), C21H27N7O14P2, charge -2, SMILES NC(=O)C1=CN([C@@H]2O[C@H](COP(=O)([O-])OP(=O)([O-])OC[C@H]3O[C@@H](N4C=NC5=C4N=CN=C5N)[C@H](O)[C@@H]3O)[C@@H](O)[C@H]2O)C=CC1
- trans-Hexadec-2-enoyl-[acp] (MNXM728711; chebi:10729), C16H29OS*, charge 0, SMILES [*]SC(=O)/C=C/CCCCCCCCCCCCC
- O-(S-hexadecanoylpantetheine-4'-phosphoryl)-L-serine residue (MNXM728537; chebi:78483), C30H55N3O9PS*2, charge -1, SMILES [*]N[C@@H](COP(=O)([O-])OCC(C)(C)[C@@H](O)C(=O)NCCC(=O)NCCSC(=O)CCCCCCCCCCCCCCC)C([*])=O
- NAD(+) (MNXM8; chebi:57540), C21H26N7O14P2, charge -1, SMILES NC(=O)C1=CC=C[N+]([C@@H]2O[C@H](COP(=O)([O-])OP(=O)([O-])OC[C@H]3O[C@@H](N4C=NC5=C4N=CN=C5N)[C@H](O)[C@@H]3O)[C@@H](O)[C@H]2O)=C1
EC numbers: 1.3.1.9 (enoyl-[acyl-carrier-protein] reductase (NADH))

The same reaction in each source database:
- ModelSEED rxn08392 (trans hexadecenoyl-[acp] reductase; RXN-9663.c; enoyl-[acyl-carrier-protein] reductase (NADH) (n-C16:0)): NADH + H+ + (2E)-Hexadecenoyl-[acp] = NAD + Palmitoyl-ACP
- ModelSEED rxn25752 (trans hexadecenoyl-[acp] reductase; RXN-9663.d; enoyl-[acyl-carrier-protein] reductase (NADH) (n-C16:0)): NAD + Palmitoyl-ACP = NADH + H+ + (2E)-Hexadecenoyl-[acp]
